Myb transcription factor, PgMyb308-like, enhances the level of shikimate, aromatic amino acids, and lignins, but represses the synthesis of flavonoids and hydrolyzable tannins, in pomegranate (Punica granatum L.)
A Myb transcription factor, PgMyb308-like, enhances the level of shikimate, aromatic amino acids, and lignins, but represses the synthesis of flavonoids and hydrolyzable tannins, in pomegranate (Punica granatum L.). Rohit Dhakarey, et al. Hortic Res. 2022;9:uhac008. PMC9113223, F1

The shikimate pathway delivers precursors for aromatic amino acid (AAA), flavonoid, lignin, and hydrolyzable tannin (HT) biosyntheses. Dashed arrows represent multiple biosynthetic steps. Selected enzymes in the shikimate, lignin, and HT pathways are shown. SDH, shikimate dehydrogenase; DAHPS, 3-deoxy-D-arabino heptulosonate-7-phosphate synthase; UGT, UDP-dependent glycosyltransferase; COMT, caffeic acid 3-O-methyltransferase.
